MNXR143054: Exchange reaction for pectin-taurocholic acid complex

Reaction: Pectin-taurocholic acid complex (MNXM165066) [side 1] = Pectin-taurocholic acid complex (MNXM165066) [side 2]
Mass and charge balanced. Transport between compartments.

The same reaction in each source database:
- BiGG EX_pectintchol_e (Exchange reaction for pectin-taurocholic acid complex): Pectin-taurocholic acid complex [model boundary] = Pectin-taurocholic acid complex [extracellular]
